Organism: Homo sapiens
Source: UniProt tissue, tissue

Members (3):
1. CCL16, CX3CR1, KLRK1

Category: Gamma-delta T-cells